Disease: Wernicke encephalopathy
KEGG disease H01565
Category: Endocrine and metabolic disease

Wernicke encephalopathy is a rare but serious neurological pathology due to a vitamin B1 deficiency. It is commonly associated with heavy alcohol consumption. Other clinical associations are with hyperemesis gravidarum, starvation, and prolonged intravenous feeding. Most patients present with the triad of ophthalmoplegia, ataxia, and confusion. It can be associated with life-threatening complication like central pontine myelinolysis. When Wernicke encephalopathy is suspected, treatment with high-dose parenteral thiamine (vitamin B1) should be given. If it is not treated promptly or if treatment is inadequate it can lead to death or to the chronic memory disorder, Korsakoff syndrome. Recent studies have suggested that an association exists between Wernicke encephalopathy and genetic polymorphisms in the thiamine transporter (SLC19A2).

Genes
* SLC19A2 (solute carrier family 19 member 2)

Pathways
* Vitamin digestion and absorption (hsa04977)

Drugs
* Thiamine hydrochloride

Subgroups
* Wernicke-Korsakoff syndrome

Classification
* Human diseases in ICD-11 classification > 05 Endocrine, nutritional or metabolic diseases > Nutritional disorders > Undernutrition > 5B5A  Vitamin B1 deficiency

Cross-references
* ICD-11: 5B5A.10
* MeSH: D014899 D020915
* OMIM: 277730

References
* Yahia M et al. Wernicke's encephalopathy: A rare complication of hyperemesis gravidarum. Anaesth Crit Care Pain Med 34:173-7 (2015) doi:10.1016/j.accpm.2014.09.005
* Kantor S et al. Wernicke's encephalopathy following hyperemesis gravidarum. Indian J Crit Care Med 18:164-6 (2014) doi:10.4103/0972-5229.128706
* Guerrini I et al. Direct genomic PCR sequencing of the high affinity thiamine transporter (SLC19A2) gene identifies three genetic variants in Wernicke Korsakoff syndrome (WKS). Am J Med Genet B Neuropsychiatr Genet 137B:17-9 (2005) doi:10.1002/ajmg.b.30194
* Kopelman MD et al. The Korsakoff syndrome: clinical aspects, psychology and treatment. Alcohol Alcohol 44:148-54 (2009) doi:10.1093/alcalc/agn118
